methyl tert-butyl ether
Rattus norvegicus, Comparative Toxicogenomics Database, MeSH C043243

Methyl tert-butyl ether results in increased expression of mRNA:
- Gabra1 (PMID 19344668)
- Ogg1 (PMID 19150650)

Methyl tert-butyl ether results in decreased phosphorylation of protein:
- Mapk1, Mapk3 (PMID 19344668)

Methyl tert-butyl ether results in increased expression of protein:
- Gabra1 (PMID 19344668)

Methyl tert-butyl ether results in increased activity of protein:
- Sod3 (PMID 19150650)

Interactions in context:
- CYP2A6 protein results in increased hydroxylation of methyl tert-butyl ether (PMID 12919726)
- Bicuculline inhibits the reaction [methyl tert-butyl ether results in decreased phosphorylation of MAPK1 protein] (PMID 19344668)
- Muscimol promotes the reaction [methyl tert-butyl ether results in decreased phosphorylation of MAPK1 protein] (PMID 19344668)
- Bicuculline inhibits the reaction [methyl tert-butyl ether results in decreased phosphorylation of MAPK3 protein] (PMID 19344668)
- Muscimol promotes the reaction [methyl tert-butyl ether results in decreased phosphorylation of MAPK3 protein] (PMID 19344668)

Effects on cell and tissue processes:
- methyl tert-butyl ether results in decreased cell growth, in Spermatocytes, Cells, Cultured (PMID 17177168)
- methyl tert-butyl ether results in increased lipid catabolic process, in Spermatocytes, Cells, Cultured (PMID 17177168)
- methyl tert-butyl ether results in increased necrotic cell death, in Spermatocytes, Cells, Cultured (PMID 17177168)
- methyl tert-butyl ether results in increased reactive oxygen species biosynthetic process, in Spermatocytes, Cells, Cultured (PMID 17177168)
- methyl tert-butyl ether results in decreased superoxide dismutase activity, in Spermatocytes, Cells, Cultured, Intracellular Space (PMID 17177168)
- methyl tert-butyl ether results in increased superoxide dismutase activity, in Spermatocytes, Cells, Cultured, Extracellular Fluid (PMID 17177168)
